Disease: medulloblastoma
Species: Mus musculus
Database: PhosphoSitePlus disease-associated sites

Proteins with increased modification (1):
- Atoh1 (atonal bHLH transcription factor 1): Y78-p increased; PMID 29168692
